# Intestinal Neoplasms
Organism: Homo sapiens
Source: DisGeNet, disease

Members (12):
- APC, BAX, BCL2, CDKN1A, CDKN1B, CTNNB1, KCNQ1, MUC2, NR1H4, PRKCA, PRKCD, XPA